TADA3: pathway-derived functional interactions
Reactome functional interaction network. Organism: Homo sapiens.

- TADA3 is acted on by [expression control] ELK4, EP300, SRF, ZBTB7A.
- TADA3 is functionally linked, without direction, to [same complex, shared input] DR1, KAT14, KAT2A, KAT2B, MBIP, SGF29, TADA2A, WDR5, YEATS2, ZZZ3.
- TADA3 is functionally linked, without direction, to [same complex] ATXN7, ATXN7L3, ENY2, SAP130, SUPT20H, SUPT3H, SUPT7L, TADA1, TADA2B, TAF10, TAF12, TAF5L, TAF6L, TAF9, TAF9B, TRRAP, USP22.